MNXR198423: reaction in the MetaNetX namespace

Reaction: pheomelanin (MNXM1370166) = 7-[(2S)-2-amino-2-carboxylatoethyl]-5-hydroxy-2H-1,4-benzothiazine-3-carboxylate (MNXM818596) + 8-[(2S)-2-amino-2-carboxylatoethyl]-5-hydroxy-2H-1,4-benzothiazine-3-carboxylate (MNXM818597)
Not balanced or not checked.

The same reaction in each source database:
- MetaCyc RXN-18898: 7-[(2S)-2-amino-2-carboxylatoethyl]-5-hydroxy-2H-1,4-benzothiazine-3-carboxylate + 8-[(2S)-2-amino-2-carboxylatoethyl]-5-hydroxy-2H-1,4-benzothiazine-3-carboxylate => pheomelanin
